Deoxytubulosine (cpd08621) in ModelSEED biochemistry

formula C29H39N3O2, charge 2, mass 459.0; SMILES CC[C@H]1C[NH+]2CCc3cc(OC)c(OC)cc3[C@@H]2C[C@@H]1C[C@H]1[NH2+]CCc2c1[nH]c1ccccc21; InChIKey AVJZNOIWPGXYKM-LXFCCGDJSA-P

KEGG C11817

Formed in:
- Tryptamine + Protoemetine => H2O + Deoxytubulosine (rxn04124)
Consumed in:
- Deoxytubulosine => Alangimarckine (rxn04125)